Pathway figure: Origin, composition, and biogenesis of PVLNs
Paper: Plant-derived vesicle-like nanoparticles for immunomodulation: Mechanisms and applications. Simin Wang, et al. Bioact Mater. 2026 Jan;55(NA). PMC12481952, F1

Caption: Origin, composition, and biogenesis of PVLNs. PVLNs can be derived from various plants, and their components primarily include lipids, nucleic acids, proteins, and various plant-derived bioactive substances. There are roughly three pathways for PVLNs biogenesis: (1) MVB pathway: Early endosomes (ESE) are formed through encapsulation of extracellular components and membrane proteins via invagination of the plasma membrane. These endosomes mature into multivesicular bodies (MVBs), which then fuse with the plasma membrane to release vesicles into the extracellular space. (2) EXPO pathway: MVBs are formed after material exchange with the Golgi apparatus, and upon maturation, they fuse with the plasma membrane to release vesicles. (3) Vacuolar pathway: MVB-derived vesicles fuse with vacuolar vesicles to form intraluminal vesicles (ILVs), which are then transported to the extracellular space through fusion with the plasma membrane
